Reaction: N-Succinyl-L-asparagine <-> N-Succinyl-D-asparagine (SABIO-RK)
MetaNetX Reaction: MNXR133948

Geobacillus kaustophilus: Acting on amino acids and derivatives (EC 5.1.1), menC (Q5L1G9). Source: Evolution of enzymatic activities in the enolase superfamily: N-succinylamino acid racemase and a new pathway for the irreversible conversion of D- to L-amino acids (PMID 16584181).
  - N-Succinyl-L-asparagine => N-Succinyl-D-asparagine; recombinant; pH 7.9, 25 °C; concentration(N-Succinyl-L-asparagine) 0.05 M, kcat 2.5 ± 0.2 s^-1